Text mining of the figure suggests these Homo sapiens genes: HMGA2, STAT3, BMI1, POLD4, BRCA1, PIK3R1, PTEN, MTOR, SOX9, NANOG, SOX2, BAX, PDK1, HDGF, BCL2, KLF12, ZEB1, CTNNB1, CDH1, FOXM1

Caption: The underlying mechanisms involved in circRNA-mediated chemoresistance in gastrointestinal cancer. CircRNAs function as master regulators of drug resistance in gastrointestinal (GI) cancer via diverse pathways. Circ_0000337 and circVAPA strengthen chemotherapy-resistant characteristics of GI cancer by activating the JAK2/STAT3 signaling pathway. Circ_0000260 induces an increase in the expression level of MMP11, the downstream molecule of the JAK2/STAT3 pathway. As a result, circ_0000260 promotes cancer cell metastasis and confers chemoresistance to GI cancer cells. Circ_0026359 and hsa_circ_0001546 exert opposite effects on the DNA damage repair pathway, and they serve as important players in GI cancer chemoresistance. Circ_0071589 and circDONSON accelerate cell cycle progression by elevating Cyclin D expression. Consequently, these circRNAs induce the drug-resistant phenotype in GI cancer. CircFAM73A causes CSC self-renewal in GI cancer via upregulating stemness-relevant transcription factors (e.g., Nanog, OCT4 and SOX2) by reinforcing HMGA2 expression. Hsa_circ_001680 promotes CSC growth by inducing the key regulator of CSC self-renewal, BMI1, leading to the acquisition of chemoresistance in GI cancer. CircAKT3 and hsa_circ_0000520 affect the responsiveness of GI cancer cells to chemotherapy by regulating the PI3K/Akt signaling pathway. CircPSMC3 reduces the proliferation of GI cancer cells by increasing PTEN expression and sensitizes cancer cells to chemotherapeutic agents. Circ_0032821, circ-PVT1, circCCDC66 and circ_0000338 facilitate the survival and proliferation of GI cancer cells by controlling the expression of their cellular targets (e.g., SOX9 and HDGF). CiRS-122 and circNRIP1 favor glucose metabolism to fuel cancer cell growth, resulting in the development of drug resistance in GI cancer. Circ-FBXW7 decreases drug efflux transporter MRP1 expression to augment the cytotoxicity of anticancer drugs toward GI cancer cells. In contrast, circ_0007031 raises the expression level of ABCC5 and thus protects GI cancer cells from chemotherapeutic agent-induced cell killing. Various circRNAs have been involved in cell death pathways (apoptosis and autophagy). Particularly, circHECTD1 and circ-PVT1 diminish the expression of pro-apoptotic Bax. cDOPEY2, circVAPA, circ-PVT1, circ_0071589, circCCDC66 and circHECTD1 can target anti-apoptotic proteins such as Mcl-1, Bcl-2 and Bcl-xL. CircDONSON, circ_0071589 and circ-PVT1 limit the expression of the apoptotic effector caspase-3, while circ-FBXW7 has an antagonistic role. Circ_0000338 suppresses cell apoptosis by sponging miR-217 and miR-485-3p. Both circMCTP2 and circCUL2 block the autophagic flux. Given the association between autophagy and drug resistance, these two circRNAs play a critical role in regulation of chemotherapy response in GI cancer. Circ-PVT1 and circ-PRKDC mobilize the Wnt/β-catenin signaling cascade to drive the EMT process and cancer cell invasion. The EMT-inducing potential of circRNAs accounts for their promotive effects on the development of drug resistance in GI cancer. Arrows in red represent activation effect, and the ‘T’ symbols in green represent inhibition effect. JAK2, Janus kinase 2; STAT3, signal transducer and activator of transcription 3; MMP11, matrix metalloproteinase 11; HMGA2, high mobility group A2; Oct4, octamer-binding transcription factor 4; SOX2, SRY-box transcription factor 2; CSC, cancer stem cell; BMI1, B lymphoma Mo-MLV insertion region 1; MTMR3, myotubularin-related protein 3; ATM, Ataxia telangiectasia mutated; Chk2, checkpoint kinase 2; POLD4, DNA polymerase δ subunit 4; BRCA1, breast cancer type 1 susceptibility protein; PIK3R1, phosphatidylinositol 3-kinase regulatory subunit 1; PI3K, phosphatidylinositol 3-kinase; PIP3, phosphatidylinositol 3,4,5-trisphosphate; PIP2, phosphatidylinositol 4,5-bisphosphate; PTEN, phosphatase and tensin homolog; Akt, protein kinase B; mTOR, mammalian target of rapamycin; HIF-1α, hypoxia-inducible factor-1α; SOX9, SRY-box transcription factor 9; Glut, glucose transporter; G6P, glucose-6-phosphate; PEP, phosphoenolpyruvate; PKM2, the M2 isoform of pyruvate kinase; LDHA, lactate dehydrogenase A; HDGF, hepatoma-derived growth factor; PDH, pyruvate dehydrogenase; PDK1, pyruvate dehydrogenase kinase 1; MRP1, multidrug resistance protein 1; ABCC5, ATP-binding cassette subfamily C member 5; Bcl-2, B-cell lymphoma-2; Bax, Bcl-2-associated X protein; Mcl-1, myeloid cell leukemia-1; Bak, Bcl-2 antagonistic killer; TCA, tricarboxylic acid; ROS, reactive oxygen species; Bcl-xL, B-cell lymphoma-extra large; KLF12, kruppel-like factor 12; GSK-3β, glycogen synthase kinase-3β; ZEB1, Zinc finger E-box-binding homeobox 1; FOXM1, forkhead fox protein M1.
Paper: The Emerging Roles of Circular RNAs in the Chemoresistance of Gastrointestinal Cancer. Man Wang, et al. Front Cell Dev Biol. 2022;10:821609. PMC8814461, F2
Pathway figure: Emerging Roles of Circular RNAs in the Chemoresistance of Gastrointestinal Cancer
